Organism: Saccharomyces cerevisiae S288C
Assembly: homooligomer

Components:
LDB16 (Protein LDB16, UniProt P25587)
SEI1 (Seipin, UniProt Q06058)

Disease: A212P mutation in human seipin is linked to lipodystrophy
Evidence: physical interaction evidence used in manual assertion (ECO:0000353); intact:EBI-16426925
References: PMID 24434579, PMID 26572621, PMID 21062080, PMID 26275961

Complex: Seipin complex
Complex Portal accession: CPX-3342

Required for resulating the size, morphology and content of lipid droplets. Acts to stabilize the contact points between the endoplasmic reticulum and lipid droplet, preventing the equilibration of the two membrane systems and establishing a diffusion barrier. The complex modulates the balance between neutral lipid and phospholipid synthesis and appears to affect the distribution of enzymes involved in phosphatidic acid to diacyl glycerol conversion. Mutations in human seipin cause lipodystrophy.

Gene Ontology: lipid droplet (GO:0005811); endoplasmic reticulum membrane (GO:0005789); protein localization to lipid droplet (GO:1990044); lipid droplet formation (GO:0140042); regulation of lipid metabolic process (GO:0019216)